Effect of Laminaria japonica on Metabolic Syndrome: A Systematic Review of Its Efficacy and Mechanism of Action
The Effect of Laminaria japonica on Metabolic Syndrome: A Systematic Review of Its Efficacy and Mechanism of Action. In-Seon Lee, et al. Nutrients. 2022 Aug;14(15):3046. PMC9370431, F4

A schematic overview of the main mechanisms of LJP against atherosclerosis. Endothelial dysfunction causes lipid retention in the intima, the induction of endothelial expression of adhesion molecules, and the secretion of chemotactic substances, promoting leukocyte recruitment, adhesion, and transmigration into the vessel wall in patients with atherosclerosis. VSMC migrates from the media into the intima after dedifferentiating from a contractile to a proliferating phenotype. LJP inhibits atherothrombosis by interrupting oxidative stress-related lipid peroxidation and the PI3K/Akt signaling pathway, promoting cell growth, proliferation, and angiogenesis. It also regulates inflammatory and macrophage-related cytokines IL-6, IL-1β, and TNF-α. LJP treats atherosclerosis through its inhibitory action on the enhanced proliferation and migration of VSMC in atherosclerosis patients. ACC1: acetyl-CoA carboxylase; CAT: catalase; ICAM-1: intercellular adhesion molecule-1; IL: interleukin; LJP: Laminaria japonica; LOX-1: lectin-like oxidized low-density lipoprotein receptor-1; LPL: lipoprotein lipase; MAPKs: mitogen-activated protein kinases; MCP-1: monocyte chemoattractant proteins; (p-)ERK: (phosphorylated); PI3K/Akt: phosphoinositide 3-kinase/protein kinase B; PPAR-γ: peroxisome proliferator-activated receptors-γ; ROS: reactive oxygen species; SOD: superoxide dismutase; TNF-α: tumor necrosis factor-α; VCAM-1: vascular cell adhesion molecule-1; VSMC: vascular smooth muscle cells.

Candidate Homo sapiens genes, from OCR of the figure and alias matching: CAT, VCAM1, ICAM1, IL1B
